NAD/NADH phosphorylation and dephosphorylation in Acinetobacter baylyi ADP1
Subsystem of OptFlux repository model iAbaylyiV4, a genome-scale metabolic model of Acinetobacter baylyi ADP1. It holds 1 reaction and 1 gene.
The model file names no subsystems; reactions are grouped by the subsystem or pathway that their identifiers have in BiGG, VMH, KEGG or MetaCyc, so a group may be only a fragment of its pathway.

- nadph + nad -> nadh + nadp in the cytosol. nad(p)(+) transhydrogenase (b-specific), encoded by sthA.